Cell type: Meristem, shoot apex
Species: Arabidopsis thaliana
Database: GreenCells
Tissue: shoot apex

Published markers (5):
- CYP78A5 (cytochrome P450, family 78, subfamily A, polypeptide 5): CYP78A5; https://doi.org/10.1016/j.devcel.2021.02.021
- KNAT6 (homeobox protein knotted-1-like 6): KNAT6; https://doi.org/10.1016/j.devcel.2021.02.021
- KNAT1 (homeobox knotted-like protein): KNAT1; https://doi.org/10.1016/j.devcel.2021.02.021
- STM (KNOX/ELK homeobox transcription factor): STM; https://doi.org/10.1016/j.devcel.2021.02.021
- KNAT2 (homeobox knotted-like protein): KNAT2; https://doi.org/10.1016/j.devcel.2021.02.021
